Regulator: MEK1
Organism: Saccharomyces cerevisiae S288C
Source: Saccharomyces Genome Database
Regulator gene: YOR351C, serine/threonine protein kinase MEK1

Repressed targets (2):
- NDT80 (YHR124W), transcription factor NDT80
- MEK1 (YOR351C), serine/threonine protein kinase MEK1
